TP53I3: pathway-derived functional interactions
Reactome functional interaction network. Organism: Homo sapiens.

TP53I3 is acted on by [catalysis, expression control] TP53.
TP53I3 is acted on by [catalysis] TP63, TP73.